Regulator: Glycogenin
Type: protein family
Organism: Homo sapiens
Identifier: SIGNOR-PF95
Members: GYG2, GYG1

Targets:
- Glycogenin (protein family) is a component of α-D-glucosyl-glycogenin (complex). PMID 22160680